MNXR198338: 4-nitrocatechol 4-monooxygenase

Reaction: nitrite (MNXM107) + 2-hydroxy-1,4-benzoquinone (MNXM1364738) + NAD(+) (MNXM8) + H2O (WATER) = NADH (MNXM10) + 4-nitrocatechol (MNXM1982) + O2 (MNXM735438)
Mass and charge balanced.
Compounds:
- nitrite (MNXM107; chebi:16301), NO2, charge -1, SMILES O=N[O-]
- 2-hydroxy-1,4-benzoquinone (MNXM1364738; chebi:58474), C6H3O3, charge -1, SMILES O=C1C=CC(=O)C([O-])=C1
- NAD(+) (MNXM8; chebi:57540), C21H26N7O14P2, charge -1, SMILES NC(=O)C1=CC=C[N+]([C@@H]2O[C@H](COP(=O)([O-])OP(=O)([O-])OC[C@H]3O[C@@H](N4C=NC5=C4N=CN=C5N)[C@H](O)[C@@H]3O)[C@@H](O)[C@H]2O)=C1
- H2O (WATER; mnx:WATER), H2O, charge 0, SMILES [H]O[H]
- NADH (MNXM10; chebi:57945), C21H27N7O14P2, charge -2, SMILES NC(=O)C1=CN([C@@H]2O[C@H](COP(=O)([O-])OP(=O)([O-])OC[C@H]3O[C@@H](N4C=NC5=C4N=CN=C5N)[C@H](O)[C@@H]3O)[C@@H](O)[C@H]2O)C=CC1
- 4-nitrocatechol (MNXM1982; chebi:57730), C6H4NO4, charge -1, SMILES O=[N+]([O-])C1=CC=C([O-])C(O)=C1
- O2 (MNXM735438; chebi:15379), O2, charge 0, SMILES O=O
EC numbers: 1.14.13.166 (4-nitrocatechol 4-monooxygenase)

The same reaction in each source database:
- Rhea 34311: 4-nitrocatechol + NADH + O2 = 2-hydroxy-1,4-benzoquinone + nitrite + NAD(+) + H2O
